Text mining of the figure suggests these Homo sapiens genes: GC, MGMT, DHODH, H2AX

Caption: Inhibition of the de novo pyrimidine biosynthesis by blocking the activity of DHODH leads to reduced pyrimidine nucleotide availability and thus affects the synthesis of pre-rRNA and rRNA. This in turns induces nucleolar stress leading to changes in nucleolar morphology, the stabilization of p53, cell cycle arrest and cell death. Furthermore, brequinar and TMZ treatment leads to decreased expression of the DNA damage repair enzyme MGMT. The decrease in MGMT levels leads to an increase in H2AX phosphorylation and thus enhances the sensitivity of glioblastoma cells to DNA damage-induced death.
Paper: Inhibition of the de novo pyrimidine biosynthesis pathway limits ribosomal RNA transcription causing nucleolar stress in glioblastoma cells. M. Carmen Lafita-Navarro, et al. PLoS Genet. 2020 Nov;16(11):e1009117. PMC7707548, F6
Pathway figure: Inhibition of the de novo pyrimidine biosynthesis pathway limits ribosomal RNA transcription causing nucleolar stress in glioblastoma cells
